RPTOR (regulatory associated protein of MTOR, complex 1)
Signalling relations curated in SPIKE. Organism: Homo sapiens.

Member of: mTORC1 (complex); Activated mTORC1 (complex)
Upstream: MIR100 inhibits (-) RPTOR. Luciferase activity assay [Doghman 2010, PMID 20484036]
Upstream: MIR99A inhibits (-) RPTOR. Luciferase activity assay [Doghman 2010, PMID 20484036]
Upstream: MTOR activates (+) RPTOR by phosphorylation [Foster 2010, PMID 19864431] [Wang 2009, PMID 19346248]
Upstream: AKT1S1 inhibits (-) RPTOR by physical interaction [Sancak 2007, PMID 17386266] [Wang 2007, PMID 17510057] [Thedieck 2007, PMID 18030348]
Upstream: 14-3-3 inhibits (-) RPTOR by physical interaction [Gwinn 2008, PMID 18439900]
Upstream: RSK1/2 activates (+) RPTOR by phosphorylation [Carri?re 2008, PMID 18722121]
Upstream: RPS6KA3 activates (+) RPTOR by phosphorylation [Carri?re 2008, PMID 18722121]
Upstream: AMPK inhibits (-) RPTOR by phosphorylation [Gwinn 2008, PMID 18439900]
Upstream: RPS6KA1 activates (+) RPTOR by phosphorylation [Carri?re 2008, PMID 18722121]
Upstream: ERK activates (+) RPTOR by phosphorylation. ERK1 and ERK2 [Carriere 2011, PMID 21071439]
Upstream: MAPK1 activates (+) RPTOR by phosphorylation [Carriere 2011, PMID 21071439]
Downstream: RPTOR activates (+) MTOR by physical interaction [Kim 2002, PMID 12150925]
Downstream: RPTOR activates (+) the regulation of RPS6KB1 by MTOR by physical interaction, acting on MTOR [Findlay 2005, PMID 15661536]
Interacts with: MTOR (IP) [PMID 12150926, 19619545]; EIF4EBP1 [PMID 18337751]; MLST8 (IP) [PMID 12408816]